Genome-based metabolic model for cable bacteria with emphasis on electron flow and energy conservation during oxygen and nitrate-dependent sulfide oxidation
On the evolution and physiology of cable bacteria. Kasper U. Kjeldsen, et al. Proc Natl Acad Sci U S A. 2019 Sep 17;116(38):19116-19125. PMC6754541, F3

Genome-based metabolic model for cable bacteria with emphasis on electron flow and energy conservation during oxygen and nitrate-dependent sulfide oxidation. One anodic cell (Left) and one cathodic cell (Right) are shown. Electron transport between anodic and cathodic cells is indicated by red arrows. Gray dotted arrows indicate putative reactions with an unclear enzymatic foundation. Proteins detected in the proteome of Ca. Electronema sp. GS are indicated in purple boldface. Only marine cable bacteria possess the genetic potential for propionate assimilation. Apr, Adenosine phosphosulfate reductase; CA, carbonic anhydrase; CydA, membrane-bound cytochrome bd quinol oxidase–subunit A; CytB, cytochrome bc complex–subunit B; DCT, DsrC-trisulfide; Dsr, dissimilatory bisulfite reductase; MacA, cytochrome c peroxidase; Nap, periplasmic nitrate reductase; pCC, periplasmic cytochrome C; pMHC, periplasmic multiheme cytochrome (nitrite reductase); PolyP, polyphosphate; PpK, polyphosphate kinase; Psr, polysulfide reductase; Q(ox/red), quinone (oxidized or reduced); Qmo, quinone-interacting membrane-bound oxidoreductase complex; Rdh, rhodanese; Rieske, Rieske Fe-S domain protein; ROS, reactive oxygen species; Sat, ATP sulfurylase; SQR, sulfide:quinone oxidoreductase; TCA, tricarboxylic acid cycle; tHB, truncated hemoglobin; tHb-Cyt, truncated hemoglobin-cytochrome domain fusion protein; TusA, sulfur transferase; WLP, Wood–Ljungdahl pathway. Periplasmic enzymes include superoxide reductase and hydrogen peroxide reductase; cytoplasmic enzymes include catalase. Asterisk indicates an unknown molecular structure of the conductive fiber. We hypothesize that PilA (or possibly c-type cytochrome) monomers align along a periplasmic structure to form an electrically conductive fiber. Further details are provided in the main text and SI Appendix, SI Discussion.

Automatic matches of the figure's words to Homo sapiens gene names (unchecked): NONO, DCT, MT-CYB
